MNXR193750: N-methylcarbamate hydrolase

Reaction: CO2 + methylamine + 2,2-dimethyl-2,3-dihydro-1-benzofuran-7-ol = H(+) + carbofuran + H2O
Mass and charge balanced.
Compounds:
- CO2 (MNXM13; chebi:16526), CO2, charge 0, SMILES O=C=O
- methylamine (MNXM255; chebi:59338), CH6N, charge 1, SMILES [H]C([H])([H])[N+]([H])([H])[H]
- 2,2-dimethyl-2,3-dihydro-1-benzofuran-7-ol (MNXM34340; chebi:38474), C10H12O2, charge 0, SMILES CC1(C)CC2=C(O1)C(O)=CC=C2
- H(+) (MNXM1; mnx:PROTON), H, charge 1, SMILES [H+]
- carbofuran (MNXM45544; chebi:34611), C12H15NO3, charge 0, SMILES CNC(=O)OC1=CC=CC2=C1OC(C)(C)C2
- H2O (WATER; mnx:WATER), H2O, charge 0, SMILES [H]O[H]
EC numbers: 3.5.1.137 (N-methylcarbamate hydrolase)

The same reaction in each source database:
- MetaCyc RXN-22229: carbofuran + H2O + H+ => carbofuran phenol + methylamine + CO2
- Rhea 74191: carbofuran + H2O + H(+) = 2,2-dimethyl-2,3-dihydro-1-benzofuran-7-ol + methylamine + CO2
